Drug: Talc (JP18/USP)
KEGG drug D01084
Also called: Sclerosol (TN)

Efficacy
  Dusting powder, Pharmaceutic aid (tablet and capsule lubricant)

Classification
  Therapeutic category of drugs in Japan > 4  Agents affecting cellular function > 42  Antineoplastics > 429  Miscellaneous > 4299  Others
  Therapeutic category of drugs in Japan > 7  Agents not mainly for therapeutic purpose > 71  Dispensing medicines > 711  Excipients > 7113  Talcs
  Risk category of Japanese OTC drugs > Third-class OTC drugs > Inorganic and organic chemicals > Talc
  Drugs listed in the Japanese Pharmacopoeia > Chemicals
  New drug approvals in Japan [br08318.html] > Drugs with new active ingredients

Comment
  powdered, selected, natural, hydrated magnesium silicate. See Magnesium silicate
  Same as: C19292
  Therapeutic category: 4299 7113
  Product: D01084<JP/US>

Cross-references
  CAS: 14807-96-6
  PubChem: 7848147
  NIKKAJI: J99.002G
